Relations of Homo sapiens CLGN in Comparative Toxicogenomics Database, through Pathway Commons
Gene-to-gene relations here were derived automatically, often by joining two papers through a shared chemical. They need not mean that one gene acts on the other.

CLGN has its expression controlled by NOG [PMID 27188386].
CLGN is affected by 17beta-estradiol [PMID 19619570]; 17beta-hydroxy-5alpha-androstan-3-one [PMID 29581250]; 2,3,7,8-tetrachlorodibenzodioxine [PMID 19619570]; 2,3-dimethoxynaphthalene-1,4-dione [PMID 17547211]; 2-palmitoylglycerol [PMID 37199045]; 3,4-dichloroaniline [PMID 24172598]; 6alpha-methylprednisolone [PMID 19192274]; 8-Br-cAMP [PMID 20147733, 22079614]; Arsenic Trioxide [PMID 17547211]; Copper [PMID 20971185]; Mercury [PMID 17547211]; N(alpha)-methyl-L-tryptophan [PMID 31054353]; N-methyl-4-phenylpyridinium [PMID 24810058]; aflatoxin B1 [PMID 27153756]; all-trans-retinoic acid [PMID 21934132, 33167477]; ampicillin [PMID 21632981]; antimony(0) [PMID 17547211]; azathioprine [PMID 19192274]; benzo[a]pyrene diol epoxide I [PMID 20382639]; bicalutamide [PMID 15638997]; bis(2-ethylhexyl) phthalate [PMID 31163220]; bisphenol A [PMID 21786754, 27685785, 30903817, 32387340]; butanal [PMID 26079696]; cadmium atom [PMID 17547211]; cadmium dichloride [PMID 17547211].
CLGN is affected by calcitriol [PMID 16002434]; chromium atom [PMID 17547211]; cisplatin [PMID 27594783]; clorgyline [PMID 19691856]; copper(II) sulfate [PMID 19549813]; cyclosporin A [PMID 20106945, 21632981, 25562108, 27989131]; dexamethasone [PMID 25047013]; dicrotophos [PMID 28302478]; dipotassium bis[mu-tartrato(4-)]diantimonate(2-) trihydrate [PMID 17547211]; disodium selenite [PMID 24383545]; diuron [PMID 24172598]; dorsomorphin [PMID 27188386]; doxorubicin [PMID 29803840]; entinostat [PMID 27188386]; ethanol [PMID 28986285, 29361514]; ethyl methanesulfonate [PMID 23649840]; folic acid [PMID 11723236]; formaldehyde [PMID 23649840]; irinotecan [PMID 18927307]; leflunomide [PMID 28988120]; lucanthone [PMID 21148553]; methotrexate [PMID 19192274]; methyl methanesulfonate [PMID 23649840]; methylmercury chloride [PMID 28001369]; naphthoquinone [PMID 23811387].
CLGN is affected by panobinostat [PMID 26272509, 27188386]; paracetamol [PMID 29067470, 33387578]; perfluorononanoic acid [PMID 32588087]; perfluorooctane-1-sulfonic acid [PMID 27153767, 32588087]; perfluorooctanoic acid [PMID 32588087]; phenylmercury acetate [PMID 26272509, 27188386]; piroxicam [PMID 19192274]; potassium chromate [PMID 22714537]; potassium dichromate [PMID 17547211]; prednisolone [PMID 19192274]; progesterone [PMID 21540246]; quercetin [PMID 21632981]; quinolin-8-ol [PMID 21632981]; silicon dioxide [PMID 25351596]; sodium aurothiomalate [PMID 19192274]; sulforaphane [PMID 31838189]; temozolomide [PMID 31758290]; trichostatin A [PMID 24935251, 26272509, 27188386]; valproic acid [PMID 24935251, 25979313, 27188386, 29154799]; vorinostat [PMID 26272509, 27188386].